Organism: Homo sapiens

Regulation collected from pathway and interaction resources:
IRF6 (Interferon regulatory factor 6) induces transcription of [this gene product] [GOA; PMID 21807998]
LEF1 (Lymphoid enhancer-binding factor 1) induces transcription of [this gene product] [GEREDB, Pavlidis2021; PMID 11983900]
[this gene product] ([this gene product]) represses transcription of [this gene product] [ExTRI, GOA; PMID 17311813]

Intercellular roles and location: intracellular

Target: OVOL1
Identifier: O14753
Protein name: Putative transcription factor Ovo-like 1